Category: Prostate cancer, familial
Organism: Homo sapiens
Source: DisGeNet, disease

Members (20):
BRCA1, BRCA2, BRIP1, CDH1, CHEK2, ELAC2, EPHB2, HNF1B, HOXB13, MSH2, MSH5, MSH6, MSMB, MSR1, NBN, PALB2, PTEN, RNASEL, SPOP, SRD5A2